Outline of the GSH biosynthetic pathway and the sites of action of the inhibitors used in this study
THE REDOX STATUS OF CYSTINOTIC FIBROBLASTS. Victor Vitvitsky, et al. Mol Genet Metab. ;99(4):384-388. PMC2839033, F1

Outline of the GSH biosynthetic pathway and the sites of action of the inhibitors used in this study. Propargylglycine (PPG) inhibits cystathionine γ-lyaseCGL) preventing cysteine synthesis from methionine (Met) via the transsulfuration pathway. Sulfasalazine (SAS) inhibits the transmembrane cystine transporter xc-. Both inhibitors can decrease the intracellular cysteine concentration and thus cause a decrease in intracellular GSH concentration. CBS denotes cystathionine -synthase, the first enzyme or transsulfuration pathway.
